Organisms with evidence: Arabidopsis thaliana col, Escherichia coli, Homo sapiens, Saccharomyces cerevisiae
Source: MetaCyc

Reactions in order:
1. dGTP + 2 hydroxyl radical => 8-oxo-dGTP + H2O (spontaneous)
2. 8-oxo-dGTP + H2O => H+ + 8-oxo-dGMP + diphosphate (EC 3.6.1.55)
   enzyme: 8-oxo-dGTP diphosphatase [Homo sapiens], encoded by MTH1 (P36639)
   enzyme: 8-oxo-7,8-dihydro-deoxyguanosine-triphosphate pyrophosphohydrolase [Arabidopsis thaliana], encoded by NUDT1 (At1g68760); located in cytosol
   enzyme: 8-oxo-dGTP diphosphatase [Escherichia coli], encoded by mutT (b0099); cofactors: Mn2+, Mg2+; located in cytosol
3. GTP + 2 hydroxyl radical => 8-oxo-GTP + H2O (spontaneous)
4. 8-oxo-GTP + H2O => H+ + 8-oxo-GMP + diphosphate (EC 3.6.1.-)
   enzyme: 8-oxo-GTP-diphosphatase [Escherichia coli], encoded by mutT (b0099); located in cytosol
   enzyme: 8-oxo-7,8-dihydro-guanosine-triphosphate pyrophosphohydrolase [Arabidopsis thaliana], encoded by NUDT1 (At1g68760); located in cytosol

Genes (3): MTH1, NUDT1, mutT

Pathway name: 8-oxo-(d)GTP detoxification I

Identifier: PWY-6502
Synonyms: oxidized GTP and dGTP detoxification I; oxidized guanosine triphosphate and deoxyguanosine triphosphate detoxification I,8-oxo-7,8-dihydro-guanosine-triphosphate and 8-oxo-7,8-dihydro-deoxyguanosine-triphosphate I
Pathway class: 8-oxo-GTP and 8-oxo-dGTP Detoxification; Metabolic Clusters
Expected taxonomic range: Opisthokonta; Viridiplantae; Bacteria
References: PMID 16863995, 7819228, 15611104, 1309939, 1332067, 15475388, 15878881, 9311918, 17804481

Summary:
General background

Maintenance of genomic and transcriptomic integrity is a vital goal of all organisms. Cells are often subjected to reactive oxygen species (ROS), such as hydroxyl radical, that can arise from due to oxidative stress, ionizing radiation, and certain aspects of normal cellular metabolism. These ROS can modify nucletide bases and cause problems during DNA replication and RNA transcription. This damage can occur on free nucleotides or in the context of DNA or RNA macromolecules. Organisms have evolved several strategies for trying to combat the damage that can be caused by oxidative stress, including this pathway that is involved in eliminating a source of potentially mutagenic nucleotides before they can be used for DNA replication or mRNA transcription [Rogacheva08].

Oxidation of the free GTP and dGTP can occur spontaneously in cells when a hydroxyl radical attacks the C8 position of the purine base guanine [PMID 16863995]. If the 8-oxo-dGTP is incorporated into DNA, it can pair with a C or an A and lead to G:C ->T:A or A:T -> C:G transversions respectively, although the A:T to C:G transversion seems to be more common in vivo ([PMID 1309939]). Similarly, an 8-oxo-GTP can be incorrectly incorporated opposite an adenosine residue during RNA transcription [PMID 17804481]. To prevent these errors, a Nudix hydrolase acts to remove a pyrophophate group from the oxidized nucelotides, thus, rendering them incompetent for incorporation into DNA or RNA [Rogacheva08]. It is important to note that there is evidence from humans that 8-oxo-dGMP cannot be re-phosphorylated by the guanylate kinase enzyme [PMID 7819228].

Oxidized (d)GTP appears to be a potentially major source of genetic lesions. Both mutant E.coli and eukaryotes show marked increases in DNA and RNA errors when this pathway is blocked. And the errors caused by the failure of this pathway may be linked to cancer and other DNA-damage related diseases [PMID 1309939, 17804481].

About this pathway

The ROS-induced steps shown in this pathway occur spontaneously. The subsequent de-toxification of the damaged free nucleotides is carried out by the members of the Nudix family of hydrolases. MutT from E.coli was the first characterized protein shown to have this protective pyrophosphatase activity [PMID 9311918]. Homologs of this protein have been functionally characterized in species as distantly related as humans [PMID 1332067], the yeast S. cerevisiae [PMID 15475388], and Arabidopsis plants [PMID 15878881, 17804481] suggesting that this is a widely conserved pathway for preventing genomic and transcriptomic errors in the presence of ROS.

In humans, 8-oxo-dGMP is further degraded to 8-oxo-deoxyguanosine which can exit through the cell membrane, and end up in the urine where it is used as a diagnostic measurement of oxidative stress [PMID 7819228]. It is unclear what downstream steps are used to remove or recycle 8-oxo-GMP or 8-oxo-dGMP in other organisms.
